EC 5.4.99.25: tRNA pseudouridine55 synthase (BRENDA) (part 1 of 2)
Reaction: tRNA uridine55 = tRNA pseudouridine55
Class: Isomerases > Intramolecular transferases > Transferring other groups
Synonyms: aCBF5, Cbf5, Mj-Pus10, MjPus10, pfuCbf5, pseudouridine 55 synthase, pseudouridine synthase TruB, pseuduridine-55 synthase, PSI synthase TruB, PSI55 synthase, PSI55 synthaseuB, psi55 tRNA pseudouridine synthase, psi55S, Pus10, Pus4, RNA pseudouridine synthase TruB, TR, tRNA pseudouridine 55 synthase, tRNA pseudouridine synthase, tRNA PSI 55 synthase, tRNA:pseudouridine-55 synthase, tRNA:PSI55 synthase, tRNA:PSI55-synthase, TruB, YNL292w

Becker, H.F.; Motorin, Y.; Planta, R.J.; Grosjean, H. The yeast gene YNL292w encodes a pseudouridine synthase (Pus4) catalyzing the formation of psi 55 in both mitochondrial and cytoplasmatic tRNAs (1997), Nucleic Acids Res., 25, 4493-4499.
Organisms: Saccharomyces cerevisiae
Protein: PUS4 (P48567)
Natural substrates and products: tRNA uridine55 -> tRNA pseudouridine55 (Pus4 catalyses the formation of pseudouridine55 in both mitochondrial and cytoplasmic tRNAs)
Substrates and products: tRNA uridine55 -> tRNA pseudouridine55 (the purified Pus4p catalyzes the formation of pseudouridine55 in T7 in vitro transcripts of several yeast tRNA genes. In contrast to the known yeast pseudouridine synthase (Pus1) of broad specificity, no other uridines in tRNA molecules are modified by the cloned recombinant Pus4p)
Function: malfunction (the disruption of the YNL292w gene in yeast, which has no significant effect on the growth of yeast cells, leads to the complete disappearance of the pseudouridine55 formation activity in a cell-free extract)
pH optimum: 8 (assay at)
Temperature optimum: 37 °C (assay at)
Cloning: cloned in an Escherichia coli expression vector downstream of a His6-tag. The resulting recombinant protein Pus4 is expressed at high level
Names used: Pus4; tRNA:pseudouridine-55 synthase; tRNA:PSI55 synthase; YNL292w

Ramamurthy, V.; Swann, S.; Spedaliere, C.; Mueller, E. Role of cysteine residues in pseudouridine synhases of different families (1999), Biochemistry, 38, 13106-13111.
Organisms: Escherichia coli
Protein: truB (P60340)
Reaction and mechanism: tRNA uridine55 = tRNA pseudouridine55 (RluA does not require thiol(ate) groups to effect catalysis)
Substrates and products: tRNA uridine55 -> tRNA pseudouridine55 (substrate: Escherichia coli tRNAPhe)
KM: 0.000124 mM for tRNA uridine55 (pH 7.5, 37°C, substrate: Escherichia coli tRNAPhe, mutant enzyme C58A/C174A/C193A); 0.000127 mM for tRNA uridine55 (pH 7.5, 37°C, substrate: Escherichia coli tRNAPhe, mutant enzyme C174A); 0.000146 mM for tRNA uridine55 (pH 7.5, 37°C, substrate: Escherichia coli tRNAPhe. wild-type enzyme); 0.000177 mM for tRNA uridine55 (pH 7.5, 37°C, substrate: Escherichia coli tRNAPhe, mutant enzyme C58A); 0.000218 mM for tRNA uridine55 (pH 7.5, 37°C, substrate: Escherichia coli tRNAPhe, mutant enzyme C193V)
kcat: 0.11 s-1 for tRNA uridine55 (pH 7.5, 37°C, substrate: Escherichia coli tRNAPhe, mutant enzyme C58A/C174A/C193A); 0.12 s-1 for tRNA uridine55 (pH 7.5, 37°C, substrate: Escherichia coli tRNAPhe. wild-type enzyme); 0.16 s-1 for tRNA uridine55 (pH 7.5, 37°C, substrate: Escherichia coli tRNAPhe, mutant enzyme C174A); 0.18 s-1 for tRNA uridine55 (pH 7.5, 37°C, substrate: Escherichia coli tRNAPhe, mutant enzyme C193V); 0.26 s-1 for tRNA uridine55 (pH 7.5, 37°C, substrate: Escherichia coli tRNAPhe, mutant enzyme C58A)
kcat/KM: 821.9 mM-1 s-1 for tRNA uridine55 (pH 7.5, 37°C, substrate: Escherichia coli tRNAPhe. wild-type enzyme); 825 mM-1 s-1 for tRNA uridine55 (pH 7.5, 37°C, substrate: Escherichia coli tRNAPhe, mutant enzyme C193V); 887 mM-1 s-1 for tRNA uridine55 (pH 7.5, 37°C, substrate: Escherichia coli tRNAPhe, mutant enzyme C58A/C174A/C193A); 1260 mM-1 s-1 for tRNA uridine55 (pH 7.5, 37°C, substrate: Escherichia coli tRNAPhe, mutant enzyme C174A); 1469 mM-1 s-1 for tRNA uridine55 (pH 7.5, 37°C, substrate: Escherichia coli tRNAPhe, mutant enzyme C58A)
Variants: C174A (kcat is 1.3fold higher than wild-type value, KM is 1.1fold lower than wild-type value); C193V (kcat is 1.5fold higher than wild-type value, KM is 1.5fold higher than wild-type value); C58A (kcat is 2.2fold higher than wild-type value, KM is 1.2fold higher than wild-type value); C58A/C174A/C193A (kcat is 1.1fold lower than wild-type value, KM is 1.2fold lower than wild-type value); substitution of cysteine for amino acids with nonnucleophilic side chains does not significantly alter the catalytic activity
pH optimum: 7.5 (assay at)
Temperature optimum: 37 °C (assay at)
Names used: TruB

Hoang, C.; Ferre-D'Amare, A.R. Cocrystal structure of a tRNA psi55 pseudouridine synthase: nucleotide flipping by an RNA-modifying enzyme (2001), Cell, 107, 929-939.
Organisms: Escherichia coli
Protein: truB (P60340)
Reaction and mechanism: tRNA uridine55 = tRNA pseudouridine55 (this enzyme recognizes the preformed three-dimensional structure of the T loop primarily through shape complementarity. It accesses its substrate uridyl residue by flipping out the nucleotide and disrupts the tertiary structure of tRNA)
Crystal structure: atomic-resolution crystal structure, TruB bound to RNA at 1.85 A resolution
Names used: TruB

Chaudhuri, B.N.; Chan, S.; Perry, L.J.; Yeates, T.O. Crystal structure of the apo forms of psi55 tRNA pseudouridine synthase from Mycobacterium tuberculosis. A hinge at the base of the catalytic cleft (2004), J. Biol. Chem., 279, 24585-24591.
Organisms: Mycobacterium tuberculosis, Mycobacterium tuberculosis H37Rv
Protein: truB (P9WHP7) [Mycobacterium tuberculosis, Mycobacterium tuberculosis H37Rv]
Crystal structure: sitting drop vapor diffusion method, structure of pseudouridine55 tRNA in two substrate-free forms, at 1.9 A resolution [Mycobacterium tuberculosis]
Names used: psi55 tRNA pseudouridine synthase [Mycobacterium tuberculosis]

Pan, H.; Agarwalla, S.; Moustakas, D.T.; Finer-Moore, J.; Stroud, R.M. Structure of tRNA pseudouridine synthase TruB and its RNA complex: RNA recognition through a combination of rigid docking and induced fit (2003), Proc. Natl. Acad. Sci. USA, 100, 12648-12653.
Organisms: Escherichia coli, Thermotoga maritima
Protein: truB (P60340) [Escherichia coli]; truB (Q9WZW0) [Thermotoga maritima]
Reaction and mechanism: tRNA uridine55 = tRNA pseudouridine55 (this enzyme undergoes significant conformational changes on binding to its substrate. These conformational changes include the ordering of the thumb loop, which binds right into the RNA hairpin loop, and a 10° hinge movement of the C-terminal domain. TruB recognizes its RNA substrate through a combination of rigid docking and induced fit, with TruB first rigidly binding to its target and then maximizing the interaction by induced fit) [Escherichia coli, Thermotoga maritima]
Crystal structure: vapor-phase diffusion method, crystal structure of TruB apoenzyme in the absence of RNA. Comparison of the TruB apoenzyme from Escherichia coli and the RNA-bound forms of Thermotoga maritima TruB provides insight into the structural basis for RNA recognition and specificity [Escherichia coli]; vapor-phase diffusion method, crystal structure of TruB in complex with 17-base stem-loop of RNA. Comparison of the TruB apoenzyme from Escherichia coli and the RNA-bound form of Thermotoga maritima TruB provides insight into the structural basis for RNA recognition and specificity [Thermotoga maritima]
Names used: RNA pseudouridine synthase TruB [Escherichia coli, Thermotoga maritima]; TruB [Escherichia coli, Thermotoga maritima]

Phannachet, K.; Elias, Y.; Huang, R.H. Dissecting the roles of a strictly conserved tyrosine in substrate recognition and catalysis by pseudouridine 55 synthase (2005), Biochemistry, 44, 15488-15494.
Organisms: Thermotoga maritima
Protein: truB (Q9WZW0)
Reaction and mechanism: tRNA uridine55 = tRNA pseudouridine55 (the side chain of the conserved tyrosine in the four families of pseudouridine synthases (TruA, TruB, RsuA and RluA) plays a dual role within the active site, maintaining the structural integrity of the active site through its hydrophobic phenyl ring and acting as a general base through its OH group for the proton abstraction required in the last step of pseudouridine synthase-catalyzed formation of pseudouridine)
Substrates and products: efficient formation of 5-fluoro-6-hydroxypseudouridine55 from 5-fluorouridine55 is catalyzed by wild-type enzyme and mutant enzymes Y67F and Y67L; tRNA uridine55 -> tRNA pseudouridine55
KM: 0.00087 mM for tRNA uridine55 (wild-type enzyme)
kcat: 0.18 s-1 for tRNA uridine55 (wild-type enzyme)
Variants: Y67F (no activity with the natural RNA substrate, efficient formation of 5-fluoro-6-hydroxypseudouridine55 from 5-fluorouridine55); Y67L (no activity with the natural RNA substrate, efficient formation of 5-fluoro-6-hydroxypseudouridine55 from 5-fluorouridine55)
Crystal structure: crystal structure of the Y67F mutant in complex with a 5-fluorouridine-tRNA at 2.4 A resolution
Names used: pseudouridine 55 synthase; psi55S

Hoang, C.; Hamilton, C.S.; Mueller, E.G.; Ferre-D'Amare, A.R. Precursor complex structure of pseudouridine synthase TruB suggests coupling of active site perturbations to an RNA-sequestering peripheral protein domain (2005), Protein Sci., 14, 2201-2206.
Organisms: Escherichia coli
Protein: truB (P60340)
Substrates and products: tRNA uridine55 -> tRNA pseudouridine55
KM: 0.0024 mM for tRNA uridine55 (pseudouridine synthase TruB with an 10-amino acid N-terminal truncation)
kcat: 0.78 s-1 for tRNA uridine55 (pseudouridine synthase TruB with an 10-amino acid N-terminal truncation)
Variants: D48N (inactive mutant enzyme)
Crystal structure: the TruB crystallization construct (tTruB), differs from full-length Escherichia coli TruB in having an N-terminal His-tag followed by residue 10 of the full-length protein. tTruB(D48N) is cocrystallized with [5-fluorouridine]-RNA. Initially, crystals are obtained by seeding with fragments of tTruBRNA cocrystals. The resulting crystals are crushed and used as seeds for six subsequent sequential rounds of seeding into tTruB(D48N)RNA complex crystallization experiments
Names used: pseudouridine synthase TruB; PSI synthase TruB; TruB

Gurha, P.; Gupta, R. Archaeal Pus10 proteins can produce both pseudouridine 54 and 55 in tRNA (2008), RNA, 14, 2521-2527.
Organisms: Methanocaldococcus jannaschii, Pyrococcus furiosus
Substrates and products: tRNA uridine55 -> tRNA pseudouridine55 (the bifunctional enzyme can act as synthase for both tRNA pseudouridine54 and pseudouridine55. The two modifications seem to occur independently. Unlike bacterial TruB and yeast Pus4, archaeal Pus10 does not require a U54*A58 reverse Hoogstein base pair and pyrimidine at position 56 to convert tRNA uridine55 to pseudouridine55. Although the T(PSI)PSI-arm of tRNA is a good substrate for both pseudouridine54 and pseudouridine55 synthesis by Mj-Pus10, the production of pseudouridine55 is more efficient than that of pseudouridine54 in this substrate. This contrasts with full-size tRNA substrates, where syntheses of pseudourines appear to be equally efficient) [Methanocaldococcus jannaschii]; tRNA uridine55 -> tRNA pseudouridine55 (uridine55 in Haloferax volcanii tRNATrp. The bifunctional enzyme can act as synthase for both tRNA pseudouridine54 and pseudouridine55. The two modifications seem to occur independently. Unlike bacterial TruB and yeast Pus4, archaeal Pus10 does not require a U54*A58 reverse Hoogstein base pair and pyrimidine at position 56 to convert tRNA U55 to C55) [Pyrococcus furiosus]
Names used: Mj-Pus10 [Methanocaldococcus jannaschii]; PSI55 synthase [Methanocaldococcus jannaschii]; Pus10 [Pyrococcus furiosus, Methanocaldococcus jannaschii]

Pienkowska, J.; Wrzesinski, J.; Szweykowska-Kulinska, Z. A cell-free yellow lupin extract containing activities of pseudouridine 35 and 55 synthases (1998), Acta Biochim. Pol., 45, 745-754.
Organisms: Lupinus luteus
Protein: cv. Ventus
Substrates and products: tRNA uridine55 -> tRNA pseudouridine55
Source tissue: seed
Names used: PSI55 synthase

Gu, X.; Yu, M.; Ivanetich, K.M.; Santi, D.V. Molecular recognition of tRNA by tRNA pseudouridine 55 synthase (1998), Biochemistry, 37, 339-343.
Organisms: Escherichia coli
Substrates and products: tRNA uridine55 -> tRNA pseudouridine55 (activity is determined with yeast tRNAPhe (wild-type and mutants). A 17 base oligoribonucleotide analog of the T-arm is equivalent to intact native tRNA as a substrate for pseudouridine 55 synthase. The structures and activities of mutant tRNAs and T-arms are used to analyze substrate recognition by pseudouridine 55 synthase. The 17-mer T-arm is an excellent substrate for the synthase, while disruption of the stem structure of the 17-mer T-arm eliminates activity. Kinetic data on tRNA mutants lacking single T-stem base pairs indicate that only the 53:61 base pair, which maintains the 7 base loop size, is essential for activity. The identities of individual bases in the stem are unimportant provided base pairing is intact. A major function of the T-stem appears to be the maintainence of a stable stem-loop structure and proper presentation of the T-loop to pseudouridine 55 synthase. The 7 base T-loop can be expanded or contracted by 1 base and still retains activity, albeit with a 30fold reduction in kcat. Kinetic analysis of T-loop mutants reveals the requirement for uridine54, uridine55, and adenine58, and a preference for cytosine over uridine at position 56)
KM: Km-values are determined for wild-type and mutant forms of yeast tRNAPhe; 0.78 mM for tRNA uridine55 (in yeast tRNAPhe, pH 8.0, 37°C)
kcat: turnover numbers are determined for wild-type and mutant forms of yeast tRNAPhe. The 7 base T-loop can be expanded or contracted by 1 base and still retains activity, albeit with a 30fold reduction in kcat; 0.24 s-1 for tRNA uridine55 (in yeast tRNAPhe, pH 8.0, 37°C)
pH optimum: 8 (assay at)
Temperature optimum: 37 °C (assay at)
Names used: tRNA pseudouridine 55 synthase

Spedaliere, C.J.; Hamilton, C.S.; Mueller, E.G. Functional importance of motif I of pseudouridine synthases: mutagenesis of aligned lysine and proline residues (2000), Biochemistry, 39, 9459-9465.
Organisms: Escherichia coli
Protein: truB (P60340)
Substrates and products: tRNA uridine55 -> tRNA pseudouridine552 (substrate: Escherichia coli tRNAPhe)
KM: 0.000148 mM for tRNA uridine55 (pH 7.5, 37°C, Escherichia coli tRNAPhe, wild-type enzyme); 0.000324 mM for tRNA uridine55 (pH 7.5, 37°C, Escherichia coli tRNAPhe, mutant enzyme P20G); 0.000517 mM for tRNA uridine55 (pH 7.5, 37°C, Escherichia coli tRNAPhe, mutant enzyme P20L); 0.0009 mM for tRNA uridine55 (pH 7.5, 37°C, Escherichia coli tRNAPhe, mutant enzyme K19R); 0.00161 mM for tRNA uridine55 (pH 7.5, 37°C, Escherichia coli tRNAPhe, mutant enzyme K19M)
kcat: 0.011 s-1 for tRNA uridine55 (pH 7.5, 37°C, Escherichia coli tRNAPhe, mutant enzyme K19R); 0.012 s-1 for tRNA uridine55 (pH 7.5, 37°C, Escherichia coli tRNAPhe, mutant enzyme K19M); 0.11 s-1 for tRNA uridine55 (pH 7.5, 37°C, Escherichia coli tRNAPhe, wild-type enzyme); 0.23 s-1 for tRNA uridine55 (pH 7.5, 37°C, Escherichia coli tRNAPhe, mutant enzyme P20G); 0.52 s-1 for tRNA uridine55 (pH 7.5, 37°C, Escherichia coli tRNAPhe, mutant enzyme P20L)
kcat/KM: 7.43 mM-1 s-1 for tRNA uridine32 (pH 7.5, 37°C, Escherichia coli tRNAPhe, wild-type enzyme); 7.45 mM-1 s-1 for tRNA uridine32 (pH 7.5, 37°C, Escherichia coli tRNAPhe, mutant enzyme K19M); 12.2 mM-1 s-1 for tRNA uridine32 (pH 7.5, 37°C, Escherichia coli tRNAPhe, mutant enzyme K19R); 709.8 mM-1 s-1 for tRNA uridine32 (pH 7.5, 37°C, Escherichia coli tRNAPhe, mutant enzyme P20G); 1006 mM-1 s-1 for tRNA uridine32 (pH 7.5, 37°C, Escherichia coli tRNAPhe, mutant enzyme P20L)
Variants: K19M (kcat is 8fold lower than wild-type value. KM-value is 11fold higher than wild-type value); K19R (kcat is 10fold lower than wild-type value. KM-value is 6fold higher than wild-type value); mutant enzymes with substitution of the nearly invariant lysine and proline residues in motif I of RluA display only very mild kinetic impairment. Substitution of the aligned lysine and proline residues reduces structural stability; P20G (kcat is 4.8fold lower than wild-type value. KM-value is 2.2fold higher than wild-type value); P20L (kcat is 2.1fold lower than wild-type value. KM-value is 3.5fold higher than wild-type value)
pH optimum: 7.5 (assay at)
Temperature optimum: 37 °C (assay at)
Thermal stability: 36 °C (Tm-value for mutant enzyme P20L is 35.9°C); 38 °C (Tm-value for mutant enzyme P20G is 38.3°C); 40 °C (Tm-value for wild-type enzyme is 40.2°C)
Names used: TruB

Urbonavicius, J.; Durand, J.M.; Björk, G.R. Three modifications in the D and T arms of tRNA influence translation in Escherichia coli and expression of virulence genes in Shigella flexneri (2002), J. Bacteriol., 184, 5348-5357.
Organisms: Escherichia coli, Shigella flexneri
Function: malfunction (a parallel lack of 2'-O-methylguanosine18 and pseudouridine55 in tRNA of Escherichia coli affects growth rate, translation of certain codons, sensitivity to amino acid analogs, and oxidation of some carbon compounds) [Escherichia coli]; malfunction (a truB mutation reduces the expression of some virulence-associated genes) [Shigella flexneri]

Kinghorn, S.M.; O'Byrne, C.P.; Booth, I.R.; Stansfield, I. Physiological analysis of the role of truB in Escherichia coli: a role for tRNA modification in extreme temperature resistance (2002), Microbiology, 148, 3511-3520.
Organisms: Escherichia coli
Protein: truB (P60340)
Function: malfunction (a truB null mutant grows normally on all growth media tested, but exhibits a competitive disadvantage in extended co-culture with its wild-type progenitor. The mutant phenotype can be complemented by both the cloned truB gene and by a D48C, catalytically inactive allele of truB. The truB mutant also exhibits a defect in survival of rapid transfer from 37 to 50°C); physiological function (pseudouridine-55 synthase is responsible for modifying all tRNA molecules in the cell at the uridine55 position. TruB-effected pseudouridine55 modification of tRNA is not essential, but contributes to thermal stress tolerance in Escherichia. coli, possibly by optimizing the stability of the tRNA population at high temperatures)
Names used: pseuduridine-55 synthase; PSI55 synthaseuB; TR

Roovers, M.; Hale, C.; Tricot, C.; Terns, M.P.; Terns, R.M.; Grosjean, H.; Droogmans, L. Formation of the conserved pseudouridine at position 55 in archaeal tRNA (2006), Nucleic Acids Res., 34, 4293-4301.
Organisms: Pyrococcus furiosus
Substrates and products: tRNA uridine55 -> tRNA pseudouridine55 (assay with T7-transcribed pfutRNAAsp. Two distinct pseudouridine synthases specifically modify uridine55 in tRNA in vitro: 1. Cbf5, a protein known to play a role in RNA-guided modification of rRNA, and 2. pfuPus10 is not a member of the TruB/Pus4/Cbf5 family of pseudouridine synthases. Pus10 can pseudouridylate a truncated tRNA substrate and a tRNA lacking the 3'CCA. Cbf5 functions only on the full-length tRNA substrate including the 3'CCA end)
Activators (+): pfuCbf5 can modify tRNA uridine55, but not rRNA, in the absence of Gar1, Nop10 and L7Ae. The activity of pfuCbf5 toward tRNA uridine55 is enhanced in the presence of the accessory proteins, suggesting that a multi-protein Cbf5 complex may function in pseudouridine55 synthesis in Pyrococcus furiosus
Function: evolution (the finding that in archaea Cbf5 may function in tRNA uridine55 pseudouridylation as well as RNA-guided pseudouridylation of rRNA supports the idea that Cbf5 is a direct descendant of a primordial TruB/Pus4-like tRNA PSI synthase)
Temperature optimum: 70 °C
Temperature range: 50-80 °C (about 50% of maximal activity at 50°C and at 80°C, pseudouridine synthase Cbf5)
Names used: Cbf5; pfuCbf5

Muller, S.; Fourmann, J.B.; Loegler, C.; Charpentier, B.; Branlant, C. Identification of determinants in the protein partners aCBF5 and aNOP10 necessary for the tRNA:Psi55-synthase and RNA-guided RNA:PSI-synthase activities (2007), Nucleic Acids Res., 35, 5610-5624.
Organisms: Pyrococcus abyssi
Protein: truB (Q9V1A5)
Substrates and products: tRNA uridine55 -> tRNA pseudouridine55 (the stable anchoring of aCBF5 to tRNAs relies on its PUA domain and the tRNA CCA sequence)
Activators (+): protein aNOP10 (interaction with the pseudouridine synthase aCBF5 is required for the RNA-guided RNA:pseudouridine-synthase activity. The stable anchoring of aCBF5 to tRNAs relies on its PUA domain and the tRNA CCA sequence. Nonetheless, interaction of aNOP10 with aCBF5 can counterbalance the absence of the PUA domain or the CCA sequence and more generally helps the aCBF5 tRNA:pseudouridine55-synthase activity. Substitution of the aNOP10 residue Y14 by an alanine disturbs this activity, it only impairs mildly the RNA-guided activity. The opposite effect is observed for the aNOP10 variant H31A)
Variants: K53A (substitution K53A or R202A in aCBF5 impairs both the tRNA:pseudouridine55-synthase and the RNA-guided RNA:pseudouridine-synthase activities); R202A (substitution K53A or R202A in aCBF5 impairs both the tRNA:pseudouridine55-synthase and the RNA-guided RNA:pseudouridine-synthase activities)
Names used: aCBF5; tRNA:PSI55-synthase

Gurha, P.; Joardar, A.; Chaurasia, P.; Gupta, R. Differential roles of archaeal box H/ACA proteins in guide RNA-dependent and independent pseudouridine formation (2007), RNA Biol., 4, 101-109.
Organisms: Methanocaldococcus jannaschii
Reaction and mechanism: tRNA uridine55 = tRNA pseudouridine55 (the mechanism of uridine55 recognition by Cbf5 and the bacterial TruB are different)
Substrates and products: tRNA uridine55 -> tRNA pseudouridine55 (aCbf5 and aGar1 together can function as a tRNA pseudouridine55 synthase in a guide RNA-independent manner. This activity is enhanced by aNop10, but not by L7Ae. The aCbf5 alone can also produce pseudouridine55 in tRNAs that contain the canonical 3-CCA sequence and this activity is stimulated by aGar1. The presence of C (or U) and A at tRNA position 56 and 58, respectively are not essential for Cbf5-mediated PSI55 formation. Variation in the structure of the anticodon arm of the tRNA does not affect the PSI55 synthase activity); tRNATrp uridine55 -> tRNATrp pseudouridine55 (tRNATrp containing or lacking 3'-CCA. aCbf5 and aGar1 together can function as a tRNA Psi55 synthase in a guide RNA-independent manner. This activity is enhanced by aNop10, but not by L7Ae. The aCbf5 alone can also produce Psi55 in tRNAs that contain the canonical 3'-CCA sequence and this activity is stimulated by aGar1. tRNAs lacking 3'-CCA can be modified only by the aCbf5-aGar1 complex. The presence of conserved C (or U) and A at tRNA positions 56 and 58, respectively, is not essential for aCbf5-mediated Psi55 formation)
Activators (+): aGar1 protein (the aCbf5 alone can produce pseudouridine55 in tRNAs that contain the canonical 3-CCA sequence. This activity is stimulated by aGar1); aNop10 protein (aCbf5 and aGar1 together can function as a tRNA pseudouridine55 synthase in a guide RNA-independent manner. This activity is enhanced by aNop10, but not by L7Ae); protein aGar1 (aCbf5 alone can also produce Y55 in tRNAs that contain the canonical 3'-CCA sequence and this activity is stimulated by aGar1); protein aNOP10 (aCbf5 and aGar1 together can function as a tRNA Y55 synthase in a guide RNA-independent manner. This activity is enhanced by aNop10, but not by L7Ae)
pH optimum: 7 (assay at)
Temperature optimum: 68 °C (assay at)

Spedaliere, C.J.; Mueller, E.G. Not all pseudouridine synthases are potently inhibited by RNA containing 5-fluorouridine (2004), RNA, 10, 192-199.
Organisms: Escherichia coli
Protein: truB (P60340)
Substrates and products: RNA containing 5-fluorouridine is a substrate
Inhibitors (-): TruB is not inhibited by RNA containing 5-fluorouridine
Names used: TruB

Nurse, K.; Wrzesinski, J.; Bakin, A.; Lane, B.G.; Ofengand, J. Purification, cloning, and properties of the tRNA PSI 55 synthase from Escherichia coli (1995), RNA, 1, 102-112.
Organisms: Escherichia coli
Protein: truB (P60340)
Substrates and products: tRNA uridine55 -> tRNA pseudouridine55 (the recombinant protein is specific for uridine55 in tRNA transcripts and reacts neither at other sites for PSI in such transcripts nor with transcripts of 16S or 23S ribosomal RNA or subfragments. Uridine54, uridine32 and uridine39 are not converted to pseudouridine. Stoichiometric formation of psi occurs with no requirement for an external source of energy, indicating that PSI synthesis is thermodynamically favored)
Subunits: x * 41500, SDS-PAGE; x * 37300, calculated from sequence
Molecular weight: 37300 Da (x * 37300, calculated from sequence); 41500 Da (x * 41500, SDS-PAGE)
Names used: tRNA pseudouridine 55 synthase; tRNA PSI 55 synthase

Gutgsell, N.; Englund, N.; Niu, L.; Kaya, Y.; Lane, B.G.; Ofengand, J. Deletion of the Escherichia coli pseudouridine synthase gene truB blocks formation of pseudouridine 55 in tRNA in vivo, does not affect exponential growth, but confers a strong selective disadvantage in competition with wild-type cells (2000), RNA, 6, 1870-1881.
Organisms: Escherichia coli
Protein: truB (P60340)
Function: malfunction (deletion of the Escherichia coli pseudouridine synthase gene truB blocks formation of pseudouridine 55 in tRNA in vivo, does not affect exponential growth, but confers a strong selective disadvantage in competition with wild-type cells)

Fourmann, J.B.; Tillault, A.S.; Blaud, M.; Leclerc, F.; Branlant, C.; Charpentier, B. Comparative study of two box H/ACA ribonucleoprotein pseudouridine-synthases: relation between conformational dynamics of the guide RNA, enzyme assembly and activity (2013), PLoS One, 8, e70313.
Organisms: Pyrococcus abyssi
Substrates and products: the enzyme binds much more weakly to small RNA Pab91 than to small RNA Pab21. The Pab91 small ribonucleoprotein particle exhibits a higher catalytic efficiency than the Pab21 small ribonucleoprotein particle. Efficient aCBF5 binding probably relies on the pseudouridylation pocket which is not optimized for high activity in the case of Pab21
Names used: aCBF5

Joardar, A.; Jana, S.; Fitzek, E.; Gurha, P.; Majumder, M.; Chatterjee K, Geisler M, Gupta R. Role of forefinger and thumb loops in production of Psi54 and Psi55 in tRNAs by archaeal Pus10 (2013), RNA, 19, 1279-1294.
Organisms: Methanocaldococcus jannaschii, Methanocaldococcus jannaschii DSM 2661
Protein: pus10 (Q60346) [Methanocaldococcus jannaschii, Methanocaldococcus jannaschii DSM 2661]
Substrates and products: tRNA uridine55 -> tRNA pseudouridine55 (the enzyme also exhibits tRNA pseudouridine54 synthase activity. The forefinger loop (reminiscent of that of RluA) and an Arg and a Tyr residue of archaeal Pus10 as critical determinants for its tRNA pseudouridine54 synthase, but not for its tRNA pseudouridine55 activity. A Leu residue, in addition to the catalytic Asp, is essential for both activities. Archaeal Pus10 proteins must use a different mechanism of recognition for tRNA pseudouridine55 than for the recognition of pseudouridine54. It is proposed that archaeal Pus10 uses two distinct mechanisms for substrate uridine recognition and binding. No mutation mutation is detected that affects only tRNA pseudouridine54 synthase activity, both mechanisms for archaeal Pus10 activities must share some common features) [Methanocaldococcus jannaschii, Methanocaldococcus jannaschii DSM 2661]
Variants: C106A/C109A (decrease in tRNA pseudouridine54 synthase activity, no decrease in tRNA pseudouridine55 synthase activity) [Methanocaldococcus jannaschii]; D275A (the mutant shows no tRNA pseudouridine54 synthase activity and no tRNA pseudouridine55 synthase activity) [Methanocaldococcus jannaschii]; D277A (decrease in tRNA pseudouridine54 synthase activity and low decrease in tRNA pseudouridine55 synthase activity) [Methanocaldococcus jannaschii]; H376A/R377A (decrease in tRNA pseudouridine54 synthase activity and in tRNA pseudouridine55 synthase activity) [Methanocaldococcus jannaschii]; I412A (decrease in tRNA pseudouridine54 synthase activity and in tRNA pseudouridine55 synthase activity) [Methanocaldococcus jannaschii]; K413A (decrease in tRNA pseudouridine54 synthase activity and in tRNA pseudouridine55 synthase activity) [Methanocaldococcus jannaschii]; L440A (the mutant shows no tRNA pseudouridine54 synthase activity and no tRNA pseudouridine55 synthase activity) [Methanocaldococcus jannaschii]; R273A (decrease in tRNA pseudouridine54 synthase activity and in tRNA pseudouridine55 synthase activity) [Methanocaldococcus jannaschii]; Y339A (the mutant shows no tRNA pseudouridine54 synthase activity and no tRNA pseudouridine55 synthase activity) [Methanocaldococcus jannaschii]
Cloning: wild-type and mutant enzymes, expression in Escherichia coli. Wild-type enzyme can produce both pseudouridine54 and pseudouridine55 in Escherichia coli tRNAs [Methanocaldococcus jannaschii]
Names used: MjPus10 [Methanocaldococcus jannaschii]

Yang, W.; Zhao, S.; Jin, L.; Guo, Z.; Zhang, S.; Zhang, H.; Wang, D. Purification, crystallization and preliminary X-ray crystallographic study of the tRNA pseudouridine synthase TruB from Streptococcus pneumoniae (2013), Acta Crystallogr. Sect. F, 69, 759-761.
Organisms: Streptococcus pneumoniae
Protein: truB (Q97QJ3)
Crystal structure: crystal structure is diffracted to a resolution of 1.7 A. The crystal belong to space group P2, with unit-cell parameters a = 37.65, b = 78.09, c = 56.33 A , c = 102.05
Cloning: expressed in Escherichia coli as a His-tagged fusion protein
Purification: using Ni-NTA chromatography
Names used: tRNA pseudouridine synthase; TruB

Friedt, J.; Leavens, F.M.; Mercier, E.; Wieden, H.J.; Kothe, U. An arginine-aspartate network in the active site of bacterial TruB is critical for catalyzing pseudouridine formation (2014), Nucleic Acids Res., 42, 3857-3870.
Organisms: Escherichia coli
Substrates and products: tRNA uridine55 -> tRNA pseudouridine55
Variants: D90A (dissociation constant: 0.4 microM (wild-type: 0.7 microM), rate of pseudouridine formation compared to wild-type: 500fold decreased, rate of tRNA binding (kapp2): 2/sec (wild-type: 4.2/sec)); D90E (dissociation constant: 0.4 microM (wild-type: 0.7 microM), rate of pseudouridine formation compared to wild-type: 30fold decreased, rate of tRNA binding (kapp2): 1.5/sec (wild-type: 4.2/sec)); D90N (dissociation constant: 0.4 microM (wild-type: 0.7 microM), rate of pseudouridine formation compared to wild-type: 50fold decreased, rate of tRNA binding (kapp2): 1.9/sec (wild-type: 4.2/sec)); R181A (dissociation constant: 2 microM (wild-type: 0.7 microM), rate of pseudouridine formation compared to wild-type: more than 20000fold decreased, rate of tRNA binding (kapp2): 4/sec (wild-type: 4.2/sec)); R181K (dissociation constant: 0.7 microM (wild-type: 0.7 microM), rate of pseudouridine formation compared to wild-type: 2500fold decreased, rate of tRNA binding (kapp2): 1.9/sec (wild-type: 4.2/sec)); R181M (dissociation constant: 0.5 microM (wild-type: 0.7 microM), rate of pseudouridine formation compared to wild-type: more than 20000fold decreased, rate of tRNA binding (kapp2): 3/sec (wild-type: 4.2/sec))
Temperature optimum: 20 °C (assay at)
Cloning: expressed in Escherichia coli as a His-tagged fusion protein
Purification: using Ni-NTA chromatography
Names used: TruB